MNXR123683: unspecific monooxygenase

Reaction: 5'-Hydroxycotinine + an oxidized flavin + H2O = a reduced flavin + O2 + (-)-cotinine
Not balanced or not checked.
Compounds:
- 5'-Hydroxycotinine (MNXM10273; chebi:173530), C10H12N2O2, charge 0, SMILES CN1C(=O)CC[C@@]1(O)C1=CC=CN=C1
- an oxidized flavin (MNXM729100; chebi:60531), C12H8N4O2*, charge -1, SMILES [*]N1C2=CC(C)=C(C)C=C2N=C2C(=O)[N-]C(=O)N=C21
- H2O (WATER; mnx:WATER), H2O, charge 0, SMILES [H]O[H]
- a reduced flavin (MNXM728238; chebi:62787), C12H11N4O2*, charge 0, SMILES [*]N1C2=CC(C)=C(C)C=C2NC2=C1NC(=O)NC2=O
- O2 (MNXM735438; chebi:15379), O2, charge 0, SMILES O=O
- (-)-cotinine (MNXM737419; chebi:68641), C10H12N2O, charge 0, SMILES CN1C(=O)CC[C@H]1C1=CN=CC=C1
EC numbers: 1.14.14.1 (unspecific monooxygenase)

The same reaction in each source database:
- MetaCyc RXN66-163: cotinine + a reduced [NADPH-hemoprotein reductase] + dioxygen => 5'-hydroxycotinine + an oxidized [NADPH-hemoprotein reductase] + H2O
